Stk17b: innate immunity interactions
Curated in InnateDB. Organism: Mus musculus.

Complex of 291 interactors (physical association; G3bp1 rna, Mug1 rna, Sepsecs rna, Kif24 rna, Rtn3 rna, Tmem210 rna, Bpifb5 rna, Bcas1 rna, Mamld1 rna, 4933411K16Rik rna, Mfge8 rna, Tead3 rna, Cope rna, P4htm rna, Dnttip1 rna, Rab11fip2 rna, Dnajc10 rna, Src rna, Fbxo28 rna, Fstl4 rna, Mrpl15 rna, Zc3h10 rna, Mob3b rna, Mt4 rna, Bdkrb1 rna, Hmox1 rna, 6030452D12Rik rna, Ubr3 rna, Ikbke rna, Ctnna1 rna, Dcaf7 rna, Kndc1 rna, Camk1g rna, Dcaf5 rna, Hira rna, Ranbp2 rna, Kpnb1 rna, Mink1 rna, BC025446 rna, 1700019G17Rik rna, Ddx17 rna, Taar9 rna, Pgf rna, Mapk8ip2 rna, Rps2 rna, Slc25a4 rna, Chid1 rna, Slc25a1 rna, Pycrl rna, Tmprss3 rna, Gm6460 rna, Draxin rna, Tnxb rna, Fus rna, Rangap1 rna, Stk17b rna, Gtpbp6 rna, Fgfr4 rna, Miox rna, 2310061C15Rik rna, Tnrc6c rna, Nlrc5 rna, Epn1 rna, Dlst rna, Neu1 rna, Asb13 rna, Rere rna, Luc7l2 rna, Srsf1 rna, Ccnc rna, Ebf4 rna, Chd4 rna, Mknk2 rna, Hadh rna, Scarf2 rna, 2310036O22Rik rna, Acsf2 rna, Cxcr4 rna, Ddi2 rna, Mtch2 rna, Zfp692 rna, Ifngr2 rna, March6 rna, Rundc3a rna, Snhg3 rna, Kpna2 rna, Sox15 rna, BC005537 rna, Hdac10 rna, Pcsk7 rna, Npm3 rna, Pfkl rna, Gabarap rna, Serpina10 rna, Ddx51 rna, Sdk2 rna, Csnk1g2 rna, Pi4ka rna, Rnf115 rna, Sumo3 rna, Gnpat rna, Masp2 rna, Tbrg4 rna, Vamp2 rna, Sdf2l1 rna, Alg9 rna, Cth rna, Parvg rna, Tssk5 rna, Sh3rf1 rna, Zranb2 rna, Sec24c rna, Recql5 rna, Psmd6 rna, Parl rna, Rsl24d1 rna, Rnf5 rna, Mdn1 rna, Rab4b rna, Rexo1 rna, Thumpd3 rna, Atp13a2 rna, Pou2af1 rna, Timm23 rna, Chd3 rna, Tmbim6 rna, Ifrd2 rna, Srsf5 rna, Gnas rna, Smg5 rna, Hnrnpab rna, Mal rna, Pex19 rna, Srpr rna, Rnf4 rna, Olfr1163 rna, Traf2 rna, Bap1 rna, Aspa rna, Shisa5 rna, Acaca rna, Ddx50 rna, Olfr684 rna, Rbx1 rna, Coq6 rna, Dtnb rna, Eif4g1 rna, Morc2a rna, Opn5 rna, Anapc2 rna, Lrrc33 rna, Rabggtb rna, Pdia6 rna, Tcf3 rna, Glt8d1 rna, Wdr61 rna, Inhbb rna, Adnp2 rna, Ilf3 rna, Ubp1 rna, Ranbp3 rna, R3hdm1 rna, Mcm7 rna, Xrn2 rna, Hiat1 rna, Mcm4 rna, Pa2g4 rna, P2rx4 rna, Dand5 rna, Slc29a1 rna, Elovl1 rna, Ccna2 rna, Rbm38 rna, Dtymk rna, Appbp2 rna, ORF61 rna, Mef2d rna, Mkrn1 rna, Tkt rna, Ddx49 rna, Dgkz rna, Amy1 rna, Nat10 rna, Ankzf1 rna, Cabin1 rna, Ptp4a2 rna, Lactb2 rna, Pml rna, Imp3 rna, Polr2d rna, Bst2 rna, Emd rna, 2010204K13Rik rna, D4Wsu53e rna, Lrrc71 rna, Rcl1 rna, Arhgap23 rna, Ahcy rna, Bhlhe40 rna, Cyb5r1 rna, Bag3 rna, Ivns1abp rna, Lphn1 rna, Ak2 rna, Spcs3 rna, Tug1 rna, Nedd8 rna, B4galt1 rna, Pitpnm2 rna, 2410001C21Rik rna, Actc1 rna, Rasal1 rna, Rnf123 rna, TDPOZ1 rna, 1300001I01Rik rna, Xrcc6bp1 rna, Rer1 rna, Cyb5b rna, Pcnp rna, Stmn1 rna, Nup62 rna, Gna11 rna, Ncapd2 rna, Dpp7 rna, Vipas39 rna, Arfgap1 rna, Cd72 rna, Mll2 rna, Klhdc2 rna, Mll3 rna, Rmnd1 rna, 2810008D09Rik rna, Wdr77 rna, Slc35c2 rna, Tlk2 rna, Pdcd6 rna, Irf3 rna, Rgl2 rna, Rrnad1 rna, Clk1 rna, BC005624 rna, Zcchc17 rna, Fermt3 rna, Dync1li1 rna, Ing4 rna, Ace rna, Mettl22 rna, Tef rna, Dnaja3 rna, Pafah1b3 rna, Pdcd11 rna, Atp2a1 rna, Sall1 rna, Ctsa rna, Atg4d rna, Rbm6 rna, Slc25a12 rna, Psmb7 rna, Dctn2 rna, Ino80 rna, Chtop rna, Fbxl3 rna, Bmi1 rna, Csnk1d rna, Arl1 rna, Clcn4-2 rna, Tuba3a rna, Oxct1 rna, Trim25 rna, Tbc1d23 rna, Pnp rna, Mbtd1 rna, Trim11 rna, Akt3 rna, Kif1c rna, Prpsap1 rna, Smap2 rna, Larp1 rna, Olfr456 rna, Supt4h1 rna, Spata2 rna, Uhrf1bp1l rna, Sae1 rna). rna immunoprecipitation, B cell, spleen, PMID 23553835